Metoprolol
Mytilus galloprovincialis, Comparative Toxicogenomics Database, MeSH D008790

Interactions in context:
- Metoprolol inhibits the reaction [Cadmium results in increased activity of PKM protein] (PMID 15073199)
